Organism: Mus musculus

Ligands in cell-cell communication lists:
Egfr (Epidermal growth factor receptor): listed by Baccin 2020, OmniPath ligrecextra; most lists have ligand and receptor the other way round; membrane ligand; curators' verdict: not expressed; PMID 12297050, 3494473, 25241761, 21822280, 11684674, 26280537, 15837620, 10970856, 9135143, 15620700, 19531499, 25453753, 12620237, 18270696, 34846302, 23597562, 10788520, 16274239, 10085134, 17697999, 8663535, 9725626, 6289330, 2790960, 12093292, 17145710, 25080504, 20837704, 15950906, 35232398, 28988771, 30083275, 8420971, 36781849, 18427122, 21439278, 18271526, 8413296
Erbb2 (Receptor tyrosine-protein kinase erbB-2): listed by Baccin 2020, OmniPath ligrecextra; most lists have ligand and receptor the other way round; membrane ligand; curators' verdict: not expressed; PMID 12093292
Erbb3 (Receptor tyrosine-protein kinase erbB-3): listed by Baccin 2020, OmniPath ligrecextra; most lists have ligand and receptor the other way round; membrane ligand; curators' verdict: not expressed; PMID 12093292
Erbb4 (Receptor tyrosine-protein kinase erbB-4): listed by Baccin 2020, OmniPath ligrecextra; most lists have ligand and receptor the other way round; membrane ligand; curators' verdict: not expressed

Receptor: Egf
Protein name: Pro-epidermal growth factor